Pathway figure: The Keap1-Nrf2 signaling pathway
Paper: Dual roles and therapeutic potential of Keap1-Nrf2 pathway in pancreatic cancer: a systematic review. Jiang-Jiang Qin, et al. Cell Commun Signal. 2019;17:121. PMC6740038, F3
Candidate Homo sapiens genes, from OCR of the figure and alias matching: RBX1, CUL3, GSK3B, KEAP1, SKP1
Candidate Mus musculus genes, from OCR of the figure and alias matching: Rbx1, Cul3, Gsk3b, 106821731, Keap1, Skp1

Caption: The Keap1-Nrf2 signaling pathway. Under normal physiological conditions, the Nrf2 protein level is tightly controlled by Keap1. Keap1 dimerizes through the N-terminal BTB domain and forms E3 ubiquitin ligase complexes with Cullin3 (Cul3) and Ring box protein-1 (RBX1), then promoting Nrf2 ubiquitination and degradation. Nrf2 is also negatively regulated by the E3 ubiquitin ligase complexes, the β-TrCP-SKP1-Cullin1 (Cul1)-RBX1 and HRD1. When cells are exposed to electrophiles or ROS or under endoplasmic reticulum (ER) stress, the Nrf2 protein level is increased. Nrf2 then translocates into the nucleus, forms heterodimers with sMAF proteins, binds to the antioxidant response elements (AREs), and then activates the transcription of ARE-driven genes. p62 also interacts with the Nrf2-binding site on Keap1 and releases Nrf2 from Keap1-mediated protein degradation
